trichostatin A (part 3 of 20)
Homo sapiens, Comparative Toxicogenomics Database, MeSH C012589

- [NOG protein co-treated with trichostatin A co-treated with dorsomorphin co-treated with 4-(5-benzo(1,3)dioxol-5-yl-4-pyridin-2-yl-1H-imidazol-2-yl)benzamide] results in decreased expression of ALDH2 mRNA (PMID 27188386)
- [NOG protein co-treated with trichostatin A co-treated with dorsomorphin co-treated with 4-(5-benzo(1,3)dioxol-5-yl-4-pyridin-2-yl-1H-imidazol-2-yl)benzamide] results in decreased expression of ALDH3A2 mRNA (PMID 27188386)
- [NOG protein co-treated with trichostatin A co-treated with dorsomorphin co-treated with 4-(5-benzo(1,3)dioxol-5-yl-4-pyridin-2-yl-1H-imidazol-2-yl)benzamide] results in increased expression of ALKAL2 mRNA (PMID 27188386)
- [NOG protein co-treated with trichostatin A co-treated with dorsomorphin co-treated with 4-(5-benzo(1,3)dioxol-5-yl-4-pyridin-2-yl-1H-imidazol-2-yl)benzamide] results in decreased expression of ALPK3 mRNA (PMID 27188386)
- [NOG protein co-treated with trichostatin A co-treated with dorsomorphin co-treated with 4-(5-benzo(1,3)dioxol-5-yl-4-pyridin-2-yl-1H-imidazol-2-yl)benzamide] results in increased expression of ALX1 mRNA (PMID 27188386)
- [NOG protein co-treated with trichostatin A co-treated with dorsomorphin co-treated with 4-(5-benzo(1,3)dioxol-5-yl-4-pyridin-2-yl-1H-imidazol-2-yl)benzamide] results in increased expression of AMER2 mRNA (PMID 27188386)
- [NOG protein co-treated with trichostatin A co-treated with dorsomorphin co-treated with 4-(5-benzo(1,3)dioxol-5-yl-4-pyridin-2-yl-1H-imidazol-2-yl)benzamide] results in increased expression of AMIGO2 mRNA (PMID 27188386)
- [NOG protein co-treated with trichostatin A co-treated with dorsomorphin co-treated with 4-(5-benzo(1,3)dioxol-5-yl-4-pyridin-2-yl-1H-imidazol-2-yl)benzamide] results in decreased expression of AMPH mRNA (PMID 27188386)
- [NOG protein co-treated with trichostatin A co-treated with dorsomorphin co-treated with 4-(5-benzo(1,3)dioxol-5-yl-4-pyridin-2-yl-1H-imidazol-2-yl)benzamide] results in increased expression of ANGPT1 mRNA (PMID 27188386)
- [NOG protein co-treated with trichostatin A co-treated with dorsomorphin co-treated with 4-(5-benzo(1,3)dioxol-5-yl-4-pyridin-2-yl-1H-imidazol-2-yl)benzamide] results in increased expression of ANGPT2 mRNA (PMID 27188386)
- [Decitabine co-treated with trichostatin A] results in increased expression of ANGPTL4 mRNA (PMID 21489049)
- [NOG protein co-treated with trichostatin A co-treated with dorsomorphin co-treated with 4-(5-benzo(1,3)dioxol-5-yl-4-pyridin-2-yl-1H-imidazol-2-yl)benzamide] results in increased expression of ANK3 mRNA (PMID 27188386)
- [NOG protein co-treated with trichostatin A co-treated with dorsomorphin co-treated with 4-(5-benzo(1,3)dioxol-5-yl-4-pyridin-2-yl-1H-imidazol-2-yl)benzamide] results in increased expression of ANKH mRNA (PMID 27188386)
- [NOG protein co-treated with trichostatin A co-treated with dorsomorphin co-treated with 4-(5-benzo(1,3)dioxol-5-yl-4-pyridin-2-yl-1H-imidazol-2-yl)benzamide] results in decreased expression of ANKMY2 mRNA (PMID 27188386)
- [NOG protein co-treated with trichostatin A co-treated with dorsomorphin co-treated with 4-(5-benzo(1,3)dioxol-5-yl-4-pyridin-2-yl-1H-imidazol-2-yl)benzamide] results in increased expression of ANKRD1 mRNA (PMID 27188386)
- [NOG protein co-treated with trichostatin A co-treated with dorsomorphin co-treated with 4-(5-benzo(1,3)dioxol-5-yl-4-pyridin-2-yl-1H-imidazol-2-yl)benzamide] results in decreased expression of ANKRD12 mRNA (PMID 27188386)
- [NOG protein co-treated with trichostatin A co-treated with dorsomorphin co-treated with 4-(5-benzo(1,3)dioxol-5-yl-4-pyridin-2-yl-1H-imidazol-2-yl)benzamide] results in decreased expression of ANKRD50 mRNA (PMID 27188386)
- [NOG protein co-treated with trichostatin A co-treated with dorsomorphin co-treated with 4-(5-benzo(1,3)dioxol-5-yl-4-pyridin-2-yl-1H-imidazol-2-yl)benzamide] results in decreased expression of ANKRD6 mRNA (PMID 27188386)
- [NOG protein co-treated with trichostatin A co-treated with dorsomorphin co-treated with 4-(5-benzo(1,3)dioxol-5-yl-4-pyridin-2-yl-1H-imidazol-2-yl)benzamide] results in decreased expression of ANO5 mRNA (PMID 27188386)
- [NOG protein co-treated with trichostatin A co-treated with dorsomorphin co-treated with 4-(5-benzo(1,3)dioxol-5-yl-4-pyridin-2-yl-1H-imidazol-2-yl)benzamide] results in decreased expression of ANOS1 mRNA (PMID 27188386)
- [NOG protein co-treated with trichostatin A co-treated with dorsomorphin co-treated with 4-(5-benzo(1,3)dioxol-5-yl-4-pyridin-2-yl-1H-imidazol-2-yl)benzamide] results in increased expression of ANTXR1 mRNA (PMID 27188386)
- [NOG protein co-treated with trichostatin A co-treated with dorsomorphin co-treated with 4-(5-benzo(1,3)dioxol-5-yl-4-pyridin-2-yl-1H-imidazol-2-yl)benzamide] results in increased expression of ANXA1 mRNA (PMID 27188386)
- [NOG protein co-treated with trichostatin A co-treated with dorsomorphin co-treated with 4-(5-benzo(1,3)dioxol-5-yl-4-pyridin-2-yl-1H-imidazol-2-yl)benzamide] results in increased expression of ANXA2 mRNA (PMID 27188386)
- [trichostatin A co-treated with Decitabine] results in increased expression of ANXA2 protein (PMID 19294695)
- [NOG protein co-treated with trichostatin A co-treated with dorsomorphin co-treated with 4-(5-benzo(1,3)dioxol-5-yl-4-pyridin-2-yl-1H-imidazol-2-yl)benzamide] results in increased expression of ANXA2P1 mRNA (PMID 27188386)
- [NOG protein co-treated with trichostatin A co-treated with dorsomorphin co-treated with 4-(5-benzo(1,3)dioxol-5-yl-4-pyridin-2-yl-1H-imidazol-2-yl)benzamide] results in increased expression of ANXA2P2 mRNA (PMID 27188386)
- [NOG protein co-treated with trichostatin A co-treated with dorsomorphin co-treated with 4-(5-benzo(1,3)dioxol-5-yl-4-pyridin-2-yl-1H-imidazol-2-yl)benzamide] results in increased expression of ANXA2P3 mRNA (PMID 27188386)
- [NOG protein co-treated with trichostatin A co-treated with dorsomorphin co-treated with 4-(5-benzo(1,3)dioxol-5-yl-4-pyridin-2-yl-1H-imidazol-2-yl)benzamide] results in increased expression of ANXA3 mRNA (PMID 27188386)
- [NOG protein co-treated with trichostatin A co-treated with dorsomorphin co-treated with 4-(5-benzo(1,3)dioxol-5-yl-4-pyridin-2-yl-1H-imidazol-2-yl)benzamide] results in increased expression of ANXA4 mRNA (PMID 27188386)
- [NOG protein co-treated with trichostatin A co-treated with dorsomorphin co-treated with 4-(5-benzo(1,3)dioxol-5-yl-4-pyridin-2-yl-1H-imidazol-2-yl)benzamide] results in increased expression of AOPEP mRNA (PMID 27188386)
- [NOG protein co-treated with trichostatin A co-treated with dorsomorphin co-treated with 4-(5-benzo(1,3)dioxol-5-yl-4-pyridin-2-yl-1H-imidazol-2-yl)benzamide] results in decreased expression of AP1S2 mRNA (PMID 27188386)
- [NOG protein co-treated with trichostatin A co-treated with dorsomorphin co-treated with 4-(5-benzo(1,3)dioxol-5-yl-4-pyridin-2-yl-1H-imidazol-2-yl)benzamide] results in increased expression of AP2B1 mRNA (PMID 27188386)
- [NOG protein co-treated with trichostatin A co-treated with dorsomorphin co-treated with 4-(5-benzo(1,3)dioxol-5-yl-4-pyridin-2-yl-1H-imidazol-2-yl)benzamide] results in decreased expression of AP4S1 mRNA (PMID 27188386)
- [trichostatin A results in increased activity of APAF1 protein] which results in increased susceptibility to Cisplatin (PMID 20925046)
- [NOG protein co-treated with trichostatin A co-treated with dorsomorphin co-treated with 4-(5-benzo(1,3)dioxol-5-yl-4-pyridin-2-yl-1H-imidazol-2-yl)benzamide] results in decreased expression of APC mRNA (PMID 27188386)
- trichostatin A promotes the reaction [EP300 protein binds to APEX1 protein] (PMID 20856196)
- [Decitabine co-treated with trichostatin A] affects the expression of APOD mRNA (PMID 16865689)
- [NOG protein co-treated with trichostatin A co-treated with dorsomorphin co-treated with 4-(5-benzo(1,3)dioxol-5-yl-4-pyridin-2-yl-1H-imidazol-2-yl)benzamide] results in decreased expression of APPBP2 mRNA (PMID 27188386)
- [NOG protein co-treated with trichostatin A co-treated with dorsomorphin co-treated with 4-(5-benzo(1,3)dioxol-5-yl-4-pyridin-2-yl-1H-imidazol-2-yl)benzamide] results in decreased expression of APPL2 mRNA (PMID 27188386)
- benzyloxycarbonylleucyl-leucyl-leucine aldehyde inhibits the reaction [trichostatin A results in decreased expression of AR protein] (PMID 19805354)
- [NOG protein co-treated with trichostatin A co-treated with dorsomorphin co-treated with 4-(5-benzo(1,3)dioxol-5-yl-4-pyridin-2-yl-1H-imidazol-2-yl)benzamide] results in decreased expression of AR mRNA (PMID 27188386)
- [trichostatin A co-treated with Decitabine] results in increased expression of AR mRNA (PMID 18092350)
- [NOG protein co-treated with trichostatin A co-treated with dorsomorphin co-treated with 4-(5-benzo(1,3)dioxol-5-yl-4-pyridin-2-yl-1H-imidazol-2-yl)benzamide] results in increased expression of ARAP2 mRNA (PMID 27188386)
- [NOG protein co-treated with trichostatin A co-treated with dorsomorphin co-treated with 4-(5-benzo(1,3)dioxol-5-yl-4-pyridin-2-yl-1H-imidazol-2-yl)benzamide] results in decreased expression of ARB2A mRNA (PMID 27188386)
- [NOG protein co-treated with trichostatin A co-treated with dorsomorphin co-treated with 4-(5-benzo(1,3)dioxol-5-yl-4-pyridin-2-yl-1H-imidazol-2-yl)benzamide] results in decreased expression of ARFGAP3 mRNA (PMID 27188386)
- trichostatin A inhibits the reaction [Nickel affects the expression of ARFGEF1 mRNA] (PMID 14575637)
- [NOG protein co-treated with trichostatin A co-treated with dorsomorphin co-treated with 4-(5-benzo(1,3)dioxol-5-yl-4-pyridin-2-yl-1H-imidazol-2-yl)benzamide] results in decreased expression of ARFIP1 mRNA (PMID 27188386)
- [NOG protein co-treated with trichostatin A co-treated with dorsomorphin co-treated with 4-(5-benzo(1,3)dioxol-5-yl-4-pyridin-2-yl-1H-imidazol-2-yl)benzamide] results in decreased expression of ARG2 mRNA (PMID 27188386)
- [NOG protein co-treated with trichostatin A co-treated with dorsomorphin co-treated with 4-(5-benzo(1,3)dioxol-5-yl-4-pyridin-2-yl-1H-imidazol-2-yl)benzamide] results in decreased expression of ARGLU1 mRNA (PMID 27188386)
- [NOG protein co-treated with trichostatin A co-treated with dorsomorphin co-treated with 4-(5-benzo(1,3)dioxol-5-yl-4-pyridin-2-yl-1H-imidazol-2-yl)benzamide] results in decreased expression of ARHGAP15 mRNA (PMID 27188386)
- [NOG protein co-treated with trichostatin A co-treated with dorsomorphin co-treated with 4-(5-benzo(1,3)dioxol-5-yl-4-pyridin-2-yl-1H-imidazol-2-yl)benzamide] results in increased expression of ARHGAP18 mRNA (PMID 27188386)
- [NOG protein co-treated with trichostatin A co-treated with dorsomorphin co-treated with 4-(5-benzo(1,3)dioxol-5-yl-4-pyridin-2-yl-1H-imidazol-2-yl)benzamide] results in decreased expression of ARHGAP19 mRNA (PMID 27188386)
- [[Decitabine co-treated with trichostatin A] affects the methylation of ARHGAP27 promoter] which affects the expression of ARHGAP27 mRNA (PMID 18803327, 18803327)
- [NOG protein co-treated with trichostatin A co-treated with dorsomorphin co-treated with 4-(5-benzo(1,3)dioxol-5-yl-4-pyridin-2-yl-1H-imidazol-2-yl)benzamide] results in decreased expression of ARHGAP5 mRNA (PMID 27188386)
- [NOG protein co-treated with trichostatin A co-treated with dorsomorphin co-treated with 4-(5-benzo(1,3)dioxol-5-yl-4-pyridin-2-yl-1H-imidazol-2-yl)benzamide] results in increased expression of ARHGAP6 mRNA (PMID 27188386)
- [[Decitabine co-treated with trichostatin A] affects the methylation of ARHGEF16 promoter] which affects the expression of ARHGEF16 mRNA (PMID 18803327, 18803327)
- [NOG protein co-treated with trichostatin A co-treated with dorsomorphin co-treated with 4-(5-benzo(1,3)dioxol-5-yl-4-pyridin-2-yl-1H-imidazol-2-yl)benzamide] results in increased expression of ARHGEF3 mRNA (PMID 27188386)
- [NOG protein co-treated with trichostatin A co-treated with dorsomorphin co-treated with 4-(5-benzo(1,3)dioxol-5-yl-4-pyridin-2-yl-1H-imidazol-2-yl)benzamide] results in decreased expression of ARHGEF4 mRNA (PMID 27188386)
- [NOG protein co-treated with trichostatin A co-treated with dorsomorphin co-treated with 4-(5-benzo(1,3)dioxol-5-yl-4-pyridin-2-yl-1H-imidazol-2-yl)benzamide] results in decreased expression of ARID2 mRNA (PMID 27188386)
- [NOG protein co-treated with trichostatin A co-treated with dorsomorphin co-treated with 4-(5-benzo(1,3)dioxol-5-yl-4-pyridin-2-yl-1H-imidazol-2-yl)benzamide] results in increased expression of ARID5B mRNA (PMID 27188386)
- [NOG protein co-treated with trichostatin A co-treated with dorsomorphin co-treated with 4-(5-benzo(1,3)dioxol-5-yl-4-pyridin-2-yl-1H-imidazol-2-yl)benzamide] results in decreased expression of ARL4C mRNA (PMID 27188386)
- [NOG protein co-treated with trichostatin A co-treated with dorsomorphin co-treated with 4-(5-benzo(1,3)dioxol-5-yl-4-pyridin-2-yl-1H-imidazol-2-yl)benzamide] results in decreased expression of ARMC8 mRNA (PMID 27188386)
- [NOG protein co-treated with trichostatin A co-treated with dorsomorphin co-treated with 4-(5-benzo(1,3)dioxol-5-yl-4-pyridin-2-yl-1H-imidazol-2-yl)benzamide] results in decreased expression of ARMH4 mRNA (PMID 27188386)
- [NOG protein co-treated with trichostatin A co-treated with dorsomorphin co-treated with 4-(5-benzo(1,3)dioxol-5-yl-4-pyridin-2-yl-1H-imidazol-2-yl)benzamide] results in decreased expression of ARNT2 mRNA (PMID 27188386)
- [NOG protein co-treated with trichostatin A co-treated with dorsomorphin co-treated with 4-(5-benzo(1,3)dioxol-5-yl-4-pyridin-2-yl-1H-imidazol-2-yl)benzamide] results in increased expression of ARPC1B mRNA (PMID 27188386)
- [NOG protein co-treated with trichostatin A co-treated with dorsomorphin co-treated with 4-(5-benzo(1,3)dioxol-5-yl-4-pyridin-2-yl-1H-imidazol-2-yl)benzamide] results in increased expression of ARRB1 mRNA (PMID 27188386)
- trichostatin A inhibits the reaction [Nickel affects the expression of ART2B mRNA] (PMID 14575637)
- [NOG protein co-treated with trichostatin A co-treated with dorsomorphin co-treated with 4-(5-benzo(1,3)dioxol-5-yl-4-pyridin-2-yl-1H-imidazol-2-yl)benzamide] results in decreased expression of ARX mRNA (PMID 27188386)
- [NOG protein co-treated with trichostatin A co-treated with dorsomorphin co-treated with 4-(5-benzo(1,3)dioxol-5-yl-4-pyridin-2-yl-1H-imidazol-2-yl)benzamide] results in increased expression of ASAP1 mRNA (PMID 27188386)
- [NOG protein co-treated with trichostatin A co-treated with dorsomorphin co-treated with 4-(5-benzo(1,3)dioxol-5-yl-4-pyridin-2-yl-1H-imidazol-2-yl)benzamide] results in increased expression of ASAP1-IT1 mRNA (PMID 27188386)
- [NOG protein co-treated with trichostatin A co-treated with dorsomorphin co-treated with 4-(5-benzo(1,3)dioxol-5-yl-4-pyridin-2-yl-1H-imidazol-2-yl)benzamide] results in decreased expression of ASB1 mRNA (PMID 27188386)
- [NOG protein co-treated with trichostatin A co-treated with dorsomorphin co-treated with 4-(5-benzo(1,3)dioxol-5-yl-4-pyridin-2-yl-1H-imidazol-2-yl)benzamide] results in increased expression of ASCL1 mRNA (PMID 27188386)
- trichostatin A inhibits the reaction [Nickel affects the expression of ASCL2 mRNA] (PMID 14575637)
- trichostatin A inhibits the reaction [Nickel affects the expression of ASIC5 mRNA] (PMID 14575637)
- [NOG protein co-treated with trichostatin A co-treated with dorsomorphin co-treated with 4-(5-benzo(1,3)dioxol-5-yl-4-pyridin-2-yl-1H-imidazol-2-yl)benzamide] results in increased expression of ASNS mRNA (PMID 27188386)
- [NOG protein co-treated with trichostatin A co-treated with dorsomorphin co-treated with 4-(5-benzo(1,3)dioxol-5-yl-4-pyridin-2-yl-1H-imidazol-2-yl)benzamide] results in decreased expression of ASPHD2 mRNA (PMID 27188386)
- [NOG protein co-treated with trichostatin A co-treated with dorsomorphin co-treated with 4-(5-benzo(1,3)dioxol-5-yl-4-pyridin-2-yl-1H-imidazol-2-yl)benzamide] results in decreased expression of ASPM mRNA (PMID 27188386)
- [NOG protein co-treated with trichostatin A co-treated with dorsomorphin co-treated with 4-(5-benzo(1,3)dioxol-5-yl-4-pyridin-2-yl-1H-imidazol-2-yl)benzamide] results in increased expression of ASS1 mRNA (PMID 27188386)
- [NOG protein co-treated with trichostatin A co-treated with dorsomorphin co-treated with 4-(5-benzo(1,3)dioxol-5-yl-4-pyridin-2-yl-1H-imidazol-2-yl)benzamide] results in decreased expression of ASTN1 mRNA (PMID 27188386)
- [NOG protein co-treated with trichostatin A co-treated with dorsomorphin co-treated with 4-(5-benzo(1,3)dioxol-5-yl-4-pyridin-2-yl-1H-imidazol-2-yl)benzamide] results in increased expression of ASXL3 mRNA (PMID 27188386)
- [NOG protein co-treated with trichostatin A co-treated with dorsomorphin co-treated with 4-(5-benzo(1,3)dioxol-5-yl-4-pyridin-2-yl-1H-imidazol-2-yl)benzamide] results in decreased expression of ATAD2 mRNA (PMID 27188386)
- [NOG protein co-treated with trichostatin A co-treated with dorsomorphin co-treated with 4-(5-benzo(1,3)dioxol-5-yl-4-pyridin-2-yl-1H-imidazol-2-yl)benzamide] results in decreased expression of ATAD5 mRNA (PMID 27188386)
- [NOG protein co-treated with trichostatin A co-treated with dorsomorphin co-treated with 4-(5-benzo(1,3)dioxol-5-yl-4-pyridin-2-yl-1H-imidazol-2-yl)benzamide] results in decreased expression of ATF1 mRNA (PMID 27188386)
- [NOG protein co-treated with trichostatin A co-treated with dorsomorphin co-treated with 4-(5-benzo(1,3)dioxol-5-yl-4-pyridin-2-yl-1H-imidazol-2-yl)benzamide] results in decreased expression of ATF2 mRNA (PMID 27188386)
- [NOG protein co-treated with trichostatin A co-treated with dorsomorphin co-treated with 4-(5-benzo(1,3)dioxol-5-yl-4-pyridin-2-yl-1H-imidazol-2-yl)benzamide] results in increased expression of ATF3 mRNA (PMID 27188386)
- [NOG protein co-treated with trichostatin A co-treated with dorsomorphin co-treated with 4-(5-benzo(1,3)dioxol-5-yl-4-pyridin-2-yl-1H-imidazol-2-yl)benzamide] results in increased expression of ATF7IP mRNA (PMID 27188386)
- [NOG protein co-treated with trichostatin A co-treated with dorsomorphin co-treated with 4-(5-benzo(1,3)dioxol-5-yl-4-pyridin-2-yl-1H-imidazol-2-yl)benzamide] results in decreased expression of ATL1 mRNA (PMID 27188386)
- [NOG protein co-treated with trichostatin A co-treated with dorsomorphin co-treated with 4-(5-benzo(1,3)dioxol-5-yl-4-pyridin-2-yl-1H-imidazol-2-yl)benzamide] results in decreased expression of ATOSB mRNA (PMID 27188386)
- [NOG protein co-treated with trichostatin A co-treated with dorsomorphin co-treated with 4-(5-benzo(1,3)dioxol-5-yl-4-pyridin-2-yl-1H-imidazol-2-yl)benzamide] results in increased expression of ATP1A2 mRNA (PMID 27188386)
- [Decitabine co-treated with trichostatin A] affects the expression of ATP1B2 mRNA (PMID 16865689)
- [NOG protein co-treated with trichostatin A co-treated with dorsomorphin co-treated with 4-(5-benzo(1,3)dioxol-5-yl-4-pyridin-2-yl-1H-imidazol-2-yl)benzamide] results in increased expression of ATP23 mRNA (PMID 27188386)
- trichostatin A inhibits the reaction [Nickel affects the expression of ATP2A3 mRNA] (PMID 14575637)
- [NOG protein co-treated with trichostatin A co-treated with dorsomorphin co-treated with 4-(5-benzo(1,3)dioxol-5-yl-4-pyridin-2-yl-1H-imidazol-2-yl)benzamide] results in increased expression of ATP2B4 mRNA (PMID 27188386)
- [trichostatin A co-treated with Decitabine] results in increased expression of ATP5F1B protein (PMID 19294695)
- [NOG protein co-treated with trichostatin A co-treated with dorsomorphin co-treated with 4-(5-benzo(1,3)dioxol-5-yl-4-pyridin-2-yl-1H-imidazol-2-yl)benzamide] results in increased expression of ATP6V0D2 mRNA (PMID 27188386)
- [NOG protein co-treated with trichostatin A co-treated with dorsomorphin co-treated with 4-(5-benzo(1,3)dioxol-5-yl-4-pyridin-2-yl-1H-imidazol-2-yl)benzamide] results in increased expression of ATP8B1 mRNA (PMID 27188386)
- [NOG protein co-treated with trichostatin A co-treated with dorsomorphin co-treated with 4-(5-benzo(1,3)dioxol-5-yl-4-pyridin-2-yl-1H-imidazol-2-yl)benzamide] results in decreased expression of ATP9A mRNA (PMID 27188386)
- [NOG protein co-treated with trichostatin A co-treated with dorsomorphin co-treated with 4-(5-benzo(1,3)dioxol-5-yl-4-pyridin-2-yl-1H-imidazol-2-yl)benzamide] results in decreased expression of ATRX mRNA (PMID 27188386)
- [NOG protein co-treated with trichostatin A co-treated with dorsomorphin co-treated with 4-(5-benzo(1,3)dioxol-5-yl-4-pyridin-2-yl-1H-imidazol-2-yl)benzamide] results in decreased expression of ATXN7 mRNA (PMID 27188386)
- [NOG protein co-treated with trichostatin A co-treated with dorsomorphin co-treated with 4-(5-benzo(1,3)dioxol-5-yl-4-pyridin-2-yl-1H-imidazol-2-yl)benzamide] results in increased expression of AXIN2 mRNA (PMID 27188386)
- Decitabine inhibits the reaction [trichostatin A results in increased expression of AZGP1 mRNA] (PMID 18978557)
- [Decitabine co-treated with trichostatin A] results in decreased expression of AZI2 mRNA (PMID 17891453)
- [NOG protein co-treated with trichostatin A co-treated with dorsomorphin co-treated with 4-(5-benzo(1,3)dioxol-5-yl-4-pyridin-2-yl-1H-imidazol-2-yl)benzamide] results in increased expression of B2M mRNA (PMID 27188386)
- [NOG protein co-treated with trichostatin A co-treated with dorsomorphin co-treated with 4-(5-benzo(1,3)dioxol-5-yl-4-pyridin-2-yl-1H-imidazol-2-yl)benzamide] results in decreased expression of B3GALNT1 mRNA (PMID 27188386)
- [NOG protein co-treated with trichostatin A co-treated with dorsomorphin co-treated with 4-(5-benzo(1,3)dioxol-5-yl-4-pyridin-2-yl-1H-imidazol-2-yl)benzamide] results in increased expression of B3GNT2 mRNA (PMID 27188386)
- [NOG protein co-treated with trichostatin A co-treated with dorsomorphin co-treated with 4-(5-benzo(1,3)dioxol-5-yl-4-pyridin-2-yl-1H-imidazol-2-yl)benzamide] results in decreased expression of B4GALT4 mRNA (PMID 27188386)
- [NOG protein co-treated with trichostatin A co-treated with dorsomorphin co-treated with 4-(5-benzo(1,3)dioxol-5-yl-4-pyridin-2-yl-1H-imidazol-2-yl)benzamide] results in decreased expression of BAALC mRNA (PMID 27188386)
- [NOG protein co-treated with trichostatin A co-treated with dorsomorphin co-treated with 4-(5-benzo(1,3)dioxol-5-yl-4-pyridin-2-yl-1H-imidazol-2-yl)benzamide] results in increased expression of BACE2 mRNA (PMID 27188386)
- [NOG protein co-treated with trichostatin A co-treated with dorsomorphin co-treated with 4-(5-benzo(1,3)dioxol-5-yl-4-pyridin-2-yl-1H-imidazol-2-yl)benzamide] results in increased expression of BAG2 mRNA (PMID 27188386)
- [NOG protein co-treated with trichostatin A co-treated with dorsomorphin co-treated with 4-(5-benzo(1,3)dioxol-5-yl-4-pyridin-2-yl-1H-imidazol-2-yl)benzamide] results in decreased expression of BAIAP2-DT mRNA (PMID 27188386)
- [perifosine co-treated with trichostatin A] results in decreased expression of BAK1 protein (PMID 15781658)
- [NOG protein co-treated with trichostatin A co-treated with dorsomorphin co-treated with 4-(5-benzo(1,3)dioxol-5-yl-4-pyridin-2-yl-1H-imidazol-2-yl)benzamide] results in increased expression of BAMBI mRNA (PMID 27188386)
- [NOG protein co-treated with trichostatin A co-treated with dorsomorphin co-treated with 4-(5-benzo(1,3)dioxol-5-yl-4-pyridin-2-yl-1H-imidazol-2-yl)benzamide] results in decreased expression of BASP1 mRNA (PMID 27188386)
- N,N,N',N'-tetrakis(2-pyridylmethyl)ethylenediamine inhibits the reaction [SLC39A6 mutant form inhibits the reaction [trichostatin A results in increased expression of BAX protein]] (PMID 19887557)
- [perifosine co-treated with trichostatin A] results in increased activity of BAX protein (PMID 15781658)
- SLC39A6 mutant form inhibits the reaction [trichostatin A results in increased expression of BAX protein] (PMID 19887557)
- Zinc inhibits the reaction [N,N,N',N'-tetrakis(2-pyridylmethyl)ethylenediamine inhibits the reaction [SLC39A6 mutant form inhibits the reaction [trichostatin A results in increased expression of BAX protein]]] (PMID 19887557)
- [NOG protein co-treated with trichostatin A co-treated with dorsomorphin co-treated with 4-(5-benzo(1,3)dioxol-5-yl-4-pyridin-2-yl-1H-imidazol-2-yl)benzamide] results in increased expression of BAZ1A mRNA (PMID 27188386)
- Etoposide promotes the reaction [trichostatin A results in increased expression of BBC3 protein] (PMID 25699604)
- trichostatin A promotes the reaction [Etoposide results in increased expression of BBC3 protein] (PMID 25699604)
- [NOG protein co-treated with trichostatin A co-treated with dorsomorphin co-treated with 4-(5-benzo(1,3)dioxol-5-yl-4-pyridin-2-yl-1H-imidazol-2-yl)benzamide] results in decreased expression of BBIP1 mRNA (PMID 27188386)
- [NOG protein co-treated with trichostatin A co-treated with dorsomorphin co-treated with 4-(5-benzo(1,3)dioxol-5-yl-4-pyridin-2-yl-1H-imidazol-2-yl)benzamide] results in decreased expression of BBS10 mRNA (PMID 27188386)
- [NOG protein co-treated with trichostatin A co-treated with dorsomorphin co-treated with 4-(5-benzo(1,3)dioxol-5-yl-4-pyridin-2-yl-1H-imidazol-2-yl)benzamide] results in increased expression of BBX mRNA (PMID 27188386)
- [NOG protein co-treated with trichostatin A co-treated with dorsomorphin co-treated with 4-(5-benzo(1,3)dioxol-5-yl-4-pyridin-2-yl-1H-imidazol-2-yl)benzamide] results in increased expression of BCAR3 mRNA (PMID 27188386)
- [NOG protein co-treated with trichostatin A co-treated with dorsomorphin co-treated with 4-(5-benzo(1,3)dioxol-5-yl-4-pyridin-2-yl-1H-imidazol-2-yl)benzamide] results in increased expression of BCHE mRNA (PMID 27188386)
- [NOG protein co-treated with trichostatin A co-treated with dorsomorphin co-treated with 4-(5-benzo(1,3)dioxol-5-yl-4-pyridin-2-yl-1H-imidazol-2-yl)benzamide] results in increased expression of BCL11A mRNA (PMID 27188386)
- BCL2 protein results in decreased susceptibility to trichostatin A (PMID 21527555)
- N,N,N',N'-tetrakis(2-pyridylmethyl)ethylenediamine inhibits the reaction [SLC39A6 mutant form inhibits the reaction [trichostatin A results in decreased expression of BCL2 protein]] (PMID 19887557)
- [Plant Extracts co-treated with trichostatin A] results in decreased expression of BCL2 protein (PMID 18709356)
- SLC39A6 mutant form inhibits the reaction [trichostatin A results in decreased expression of BCL2 protein] (PMID 19887557)
- Zinc inhibits the reaction [N,N,N',N'-tetrakis(2-pyridylmethyl)ethylenediamine inhibits the reaction [SLC39A6 mutant form inhibits the reaction [trichostatin A results in decreased expression of BCL2 protein]]] (PMID 19887557)
- trichostatin A inhibits the reaction [Nickel affects the expression of BCL2A1A mRNA] (PMID 14575637)
- BCL2L1 protein results in decreased susceptibility to [Bortezomib co-treated with trichostatin A] (PMID 16904634)
- BCL2L1 protein results in decreased susceptibility to trichostatin A (PMID 15781649)
- N,N,N',N'-tetrakis(2-pyridylmethyl)ethylenediamine inhibits the reaction [SLC39A6 mutant form inhibits the reaction [trichostatin A results in decreased expression of BCL2L1 protein]] (PMID 19887557)
- SLC39A6 mutant form inhibits the reaction [trichostatin A results in decreased expression of BCL2L1 protein] (PMID 19887557)
- trichostatin A promotes the reaction [Bortezomib results in decreased expression of BCL2L1 mRNA] (PMID 16904634)
- trichostatin A promotes the reaction [Bortezomib results in decreased expression of BCL2L1 protein] (PMID 16904634)
- Zinc inhibits the reaction [N,N,N',N'-tetrakis(2-pyridylmethyl)ethylenediamine inhibits the reaction [SLC39A6 mutant form inhibits the reaction [trichostatin A results in decreased expression of BCL2L1 protein]]] (PMID 19887557)
- [NOG protein co-treated with trichostatin A co-treated with dorsomorphin co-treated with 4-(5-benzo(1,3)dioxol-5-yl-4-pyridin-2-yl-1H-imidazol-2-yl)benzamide] results in decreased expression of BCL2L11 mRNA (PMID 27188386)
- trichostatin A inhibits the reaction [Nickel affects the expression of BCL2L11 mRNA] (PMID 14575637)
- [NOG protein co-treated with trichostatin A co-treated with dorsomorphin co-treated with 4-(5-benzo(1,3)dioxol-5-yl-4-pyridin-2-yl-1H-imidazol-2-yl)benzamide] results in decreased expression of BCO1 mRNA (PMID 27188386)
- [NOG protein co-treated with trichostatin A co-treated with dorsomorphin co-treated with 4-(5-benzo(1,3)dioxol-5-yl-4-pyridin-2-yl-1H-imidazol-2-yl)benzamide] results in decreased expression of BCOR mRNA (PMID 27188386)
- [NOG protein co-treated with trichostatin A co-treated with dorsomorphin co-treated with 4-(5-benzo(1,3)dioxol-5-yl-4-pyridin-2-yl-1H-imidazol-2-yl)benzamide] results in decreased expression of BDP1 mRNA (PMID 27188386)
- [NOG protein co-treated with trichostatin A co-treated with dorsomorphin co-treated with 4-(5-benzo(1,3)dioxol-5-yl-4-pyridin-2-yl-1H-imidazol-2-yl)benzamide] results in increased expression of BEAN1 mRNA (PMID 27188386)
- [NOG protein co-treated with trichostatin A co-treated with dorsomorphin co-treated with 4-(5-benzo(1,3)dioxol-5-yl-4-pyridin-2-yl-1H-imidazol-2-yl)benzamide] results in decreased expression of BEND4 mRNA (PMID 27188386)
- [NOG protein co-treated with trichostatin A co-treated with dorsomorphin co-treated with 4-(5-benzo(1,3)dioxol-5-yl-4-pyridin-2-yl-1H-imidazol-2-yl)benzamide] results in decreased expression of BEND5 mRNA (PMID 27188386)
- [NOG protein co-treated with trichostatin A co-treated with dorsomorphin co-treated with 4-(5-benzo(1,3)dioxol-5-yl-4-pyridin-2-yl-1H-imidazol-2-yl)benzamide] results in decreased expression of BEND7 mRNA (PMID 27188386)
